References for The Endoplasmic Reticulum Junction-forming protein (Lunapark) Family (TC 8.A.109)
============================================================

Casey, A.K., S. Chen, P. Novick, S. Ferro-Novick, and S.R. Wente. (2015). Nuclear pore complex integrity requires Lnp1, a regulator of cortical endoplasmic reticulum. Mol. Biol. Cell 26: 2833-2844.
Chen, S., P. Novick, and S. Ferro-Novick. (2012). ER network formation requires a balance of the dynamin-like GTPase Sey1p and the Lunapark family member Lnp1p. Nat. Cell Biol. 14: 707-716.
Chen, S., T. Desai, J.A. McNew, P. Gerard, P.J. Novick, and S. Ferro-Novick. (2015). Lunapark stabilizes nascent three-way junctions in the endoplasmic reticulum. Proc. Natl. Acad. Sci. USA 112: 418-423.
Choi, H., Y.C. Liao, Y.J. Yoon, J. Grimm, L.D. Lavis, R.H. Singer, and J. Lippincott-Schwartz. (2023). Lysosomal release of amino acids at ER three-way junctions regulates transmembrane and secretory protein mRNA translation. bioRxiv.
Hoyer, M.J., P.J. Chitwood, C.C. Ebmeier, J.F. Striepen, R.Z. Qi, W.M. Old, and G.K. Voeltz. (2018). A Novel Class of ER Membrane Proteins Regulates ER-Associated Endosome Fission. Cell 175: 254-265.e14.
Kriechbaumer, V., E. Breeze, C. Pain, F. Tolmie, L. Frigerio, and C. Hawes. (2018). Arabidopsis Lunapark proteins are involved in ER cisternae formation. New Phytol 219: 990-1004.